Protein: GPNMB (glycoprotein nmb)
Species: Homo sapiens
Database: PhosphoSitePlus regulatory sites
Protein type: Membrane protein, integral
UniProt: Q14956

Modified sites with a known effect (1):
- S542 phosphorylation: VVRSKGLsVFLNRAK | process: carcinogenesis, induced; cell motility, induced; cell growth, induced; transcription, altered | PMID 34327762
